probable dehydrogenase (PA2124)

Organism: Pseudomonas aeruginosa PAO1
Location: Cytoplasmic Membrane
General function: alcohol metabolic process, oxidation-reduction process
Specific function: choline dehydrogenase activity, flavin adenine dinucleotide binding, oxidoreductase activity, acting on CH-OH group of donors

Gene Ontology
Function: choline dehydrogenase activity; flavin adenine dinucleotide binding; oxidoreductase activity, acting on CH-OH group of donors
Process: alcohol metabolic process; oxidation-reduction process